SLI15 (SGD:S000000360)
Organism: Saccharomyces cerevisiae S288C
Type: Gene Ontology causal activity model

Annotated activities:
- SLI15 acts in chromosome segregation [PMID 10385519]
- SLI15 acts in regulation of cytokinesis [PMID 16615892]
- SLI15 has protein kinase activator activity [PMID 10385519]
Other statements:
- SLI15 (located in kinetochore microtubule) [PMID 11724818]
- SLI15 (located in spindle microtubule) [PMID 11724818]
- SLI15 (located in spindle midzone) [PMID 12566427]
- SLI15 (part of chromosome passenger complex) [PMID 19158380]